MNXR201663: reaction in the MetaNetX namespace

Reaction: urate (MNXM1105965) [side 1] + glutathione (MNXM490899) [side 2] = urate (MNXM1105965) [side 2] + glutathione (MNXM490899) [side 1]
Mass and charge balanced. Transport between compartments.
Compounds:
- urate (MNXM1105965; chebi:17775), C5H4N4O3, charge 0, SMILES O=C1NC(=O)C2=C(N1)NC(=O)N2
- glutathione (MNXM490899; chebi:57925), C10H16N3O6S, charge -1, SMILES [NH3+][C@@H](CCC(=O)N[C@@H](CS)C(=O)NCC(=O)[O-])C(=O)[O-]

The same reaction in each source database:
- Rhea 72011: urate(out) + glutathione(in) = urate(in) + glutathione(out)
